Benzo[a]pyrene-cis-11,12-dihydrodiol (cpd19550) in ModelSEED biochemistry

formula C20H14O2, charge 0, mass 286.0; SMILES O[C@@H]1c2cccc3ccc4cc5ccccc5c(c4c23)[C@@H]1O; InChIKey SGHZUKBSLLOHPU-UXHICEINSA-N

KEGG C18284

Formed in:
- NADH + O2 + H+ + Benzpyrene => NAD + Benzo[a]pyrene-cis-11,12-dihydrodiol (rxn16071, EC 1.14.12.-)
Consumed in:
- Benzo[a]pyrene-cis-11,12-dihydrodiol => 2 H+ + 11,12-Dihydroxybenzo[a]pyrene (rxn16078, EC 1.3.-.-)